TBC1D4: pathway-derived functional interactions
Reactome functional interaction network. Organism: Homo sapiens.

TBC1D4 acts on [activation] RAB10, RAB13, RAB14, RAB8A.
TBC1D4 inhibits (-) [inhibition, same complex, shared input] SFN, YWHAB, YWHAE, YWHAG, YWHAH, YWHAQ, YWHAZ.
TBC1D4 is acted on by [activation, catalysis] AKT1, AKT2.
TBC1D4 is functionally linked, without direction, to [activation, inhibition, same complex] LNPEP.
TBC1D4 is functionally linked, without direction, to [activation, inhibition] SLC2A4, VAMP2.
TBC1D4 is functionally linked, without direction, to [same reaction] TBC1D1.
TBC1D4 is functionally linked, without direction, to [shared input] CALM3.